MNXR197665: reaction in the MetaNetX namespace

Reaction: UDP (MNXM1102128) + Cyanidin 5-O-glucoside (MNXM1370293) = UDP-alpha-D-glucose (MNXM1364019) + cyanidin (MNXM1372542) + H(+) (MNXM1)
Mass and charge balanced.
EC numbers: 2.4.1

The same reaction in each source database:
- MetaCyc RXN-8005: UDP-alpha-D-glucose + cyanidin => H+ + cyanidin 5-O-beta-D-glucoside + UDP
